brd4 (ZFIN:ZDB-GENE-030131-267)
Organism: Danio rerio
Type: Gene Ontology causal activity model

Annotated activities:
- brd4 has histone binding [direct assay: PMID 18498094]
- brd4 acts causally upstream of or within thrombocyte differentiation [mutant phenotype: PMID 25010335]
Other statements:
- brd4 (located in condensed chromosome) [direct assay: PMID 18498094]
- brd4 (located in nucleus) [direct assay: PMID 18498094]